Organism: Homo sapiens
Source: DIANA-TarBase

Experimentally supported targets (46):
RAB14 GAB1 CRYBG1 NREP PAICS ZNF202 VASP UBC E2F4 PIAS1 IER5 RNF26 SNRNP27 CARINH ABHD2 TLCD3A OTUD6B DERL2 STARD4 CNOT6L SHFL POLK WAC FRS2 TRPS1
TALDO1 ARID1A PTBP3 FBXO25 ZMAT3 TAOK1 VPS13C CCNT1 GRK3 CCND2 RYK MAPK14 TMX3 ZC3H12C UBA6 SMIM13 PALB2 MEF2C ADIPOR2 RIPK2 SYNJ2

microRNA: hsa-miR-3173-3p
